EC 3.4.24.36: leishmanolysin (BRENDA) (part 1 of 2)

Protein:
- Leishmania mexicana pifanoi, Leishmania sp., Leishmania amazonensis, Leishmania infantum, Leishmania donovani, Leishmania chagasi, Leishmania major, Leishmania chagasi MHOM/BR/00/1669, Herpetomonas pessoai, Leishmania major MHOM/IL/80/Friedlin, Leishmania braziliensis, Leishmania mexicana venezuelensis, Leishmania panamensis [Chaudhuri 1989, Bouvier 1990, Bouvier 1995, Pandey 2004, Yao 2005, Bianchini 2006, Porter-Kelley 2007, Yao 2007, Kulkarni 2006, Badiee 2009, Bhowmick 2008, Halle 2009, Pereira 2010, Lynn 2011, Contreras 2010, Murase 2018]
- LV39; Leishmania major, Leishmania major LV39 [Corradin 1999]
- LV78; Leishmania amazonensis, Leishmania amazonensis LV78 [Chaudhuri 1989]
- comparison of enzyme in different strains. Considerable variability in amount and proteolytical activity of enzyme among the strains. Attenuated LV561/AV line shows low amount and low enzymatic activity. Strains L119, Neal defective in lipophosphoglycan exhibit enzyme overexpression; Leishmania major [Sadlova 2006]
- infective strain LV39; non-infective strains LEM513; non-infective strains LRC-119; Leishmania major [Bouvier 1995]
- isolated from an opossum, Didelphis albiventris; Trypanosoma rangeli, Trypanosoma rangeli P07 [Ferreira 2010]
- non-infective strains LRC-119; Leishmania major [Schlagenhauf 1995]
- propagated in B10R murine MO cell line; Leishmania sp. [Gomez 2009]
- three genes encoding the enzyme: MSPS, MSPL, and MSPC; Leishmania chagasi, Leishmania chagasi MHOM/BR/00/1669 [Hsiao 2008]
- A0A3Q9STI6, A0A3Q9STK3, A0A3Q9STL5, A0A3Q9SVM5, A0A3Q9SVN4, A0A3Q9SVP4, A0A3Q9SYY1, A0A3Q9SYY8, A0A3Q9SYZ2, A0A3Q9SZ12, A0A3Q9SZ15, A0A3Q9SZ21, A0A3Q9SZ22, A0A3Q9SZ29, A0A3Q9SZ30, A0A3Q9SZ36, A0A3Q9SZ41, A0A3Q9SZQ4, A0A3Q9SZR5, A0A3Q9SZS8, A0A3Q9SZT6, A0A3Q9SZX9, A0A3Q9SZY6, A0A3Q9SZZ7, A0A3Q9T1P4, A0A3Q9T1Q3, A0A3T0NKY9, A0A3T0NKZ0, A0A3T0NKZ1, A0A3T0NKZ2, A0A3T0NKZ3, A0A3T0NKZ5, A0A3T0NKZ7, A0A3T0NKZ9, A0A3T0NL00, A0A3T0NL27; Leishmania braziliensis [Castro Neto 2019]
- C7EX18; Leishmania donovani donovani, Leishmania donovani donovani MHOM/IN/1983/AG83, Leishmania donovani [Mazumder 2010, Mazumder 2011]
- F0V646, F0V651; Leishmania donovani donovani [Marshall 2018]
- gp63 (P08148); Leishmania major [Lieke 2008, Marshall 2018, Arango Duque 2019]
- gp63 (P08148) (LRC-L119); Leishmania major, Leishmania major LRC-L119 [Schlagenhauf 1998]
- gp63 (P15706); Leishmania chagasi [Marshall 2018]
- gp63 (P15706) (at least 18 genes coding for enzyme, being differentially expressed or differentially processed during parasite growth. In stationary phase, there exist more than 10 isoforms); Leishmania chagasi [Yao 2004]
- gp63 (P23223); Leishmania donovani [Razzazan 2008]
- gp63 (P23223), GP63 (Q25274), Q967C0, Q967C2; Leishmania donovani [Marshall 2018]
- gp63 (Q00689); Leishmania guyanensis [Murase 2018]
- gp63 (Q27673); Leishmania amazonensis [Marshall 2018]
- GP63-4 (A4HUF6), GP63-3 (A4HUF9), GP63-3 (A4HUG0), LINJ_28_0600;LINJ_28_0610 (E9AHH5); Leishmania infantum [Marshall 2018]
- gp63-C1 (P43150); Leishmania mexicana [Murase 2018]
- LMXM_10_0460 (E9AN53); Leishmania mexicana U1103 [Marshall 2018]
- LMXM_10_0460 (E9AN53), gp63-C1 (P43150); Leishmania mexicana [Marshall 2018]
- mspC (Q8MNZ1); Leishmania tropica [Marshall 2018]

Natural substrates and products:
- Leishmania promastigotes reside in the midgut of the phlebotomine sand fly and invade host macrophages during a sand fly bite, infection may result in leishmanolysin-dependent hydrolysis of MRP, a major protein kinase C substrate in macrophages; Leishmania major, Leishmania major LV39 [Corradin 1999]
- enzyme plays a significant role in association with other surface molecules, especially lipophosphoglycan. Overexpression of enzyme can compensate lipophosphoglycan defect in the vertebrate host but in sand flies both molecules fulfill quite different functions; Leishmania major [Sadlova 2006]
- gp63 is an important agent for suppression of natural killer cells during Leishmain infection. Proliferation of interleukin-2-activated purified natural killer cells is suppressed after exposure to the wild-type but not to gp63ko promastigotes. gp63ko Leishmaina major induces no natural killer cell proliferation when natural killer cells are co-cultured with peripheral blood mononuclear cells populations such as CD14+ monocytes or T cells; Leishmania major [Lieke 2008]
- gp63 is the principal catalyst of proteolysis during infection. It plays a central role in a number of host cell molecular events that likely contribute to the infectivity of Leishmania; Leishmania major [Halle 2009]
- major surface protease is a virulence factor of Leishmania spp. protozoan, virulent Leishmania chagasi undergoes a growth-associated lengthening in the t1/2 of surface-localized MSP, but this does not occur in the attenuated L5 strain, surface-localized MSP isoforms are differently regulated in attenuated and virulent strains, overview; Leishmania chagasi, Leishmania chagasi MHOM/BR/00/1669 [Yao 2007]
- protects parasite membrane from cytosolic damage during their survival, differentiation and multiplication in the phagolysosomes of macrophages; Leishmania amazonensis, Leishmania mexicana pifanoi, Leishmania amazonensis LV78 [Chaudhuri 1989]
- role of enzyme in promastigote multiplication connected with its fibronectin-like properties; Leishmania donovani [Pandey 2004]
- the enzyme shows a broad substrate spectrum and ability to degrade albumin,hemoglobin, IgG, mucin, casein, and gut proteins obtained from Aedes aegypti; Herpetomonas pessoai [Pereira 2010]
- the major surface-metalloprotease is a virulence factor which contributes to a variety of functions including evasion of complement-mediated parasite-killing and host intramacrophage survival, the protozoan enzyme protects the parasite against antimicrobial peptide-induced apoptotic killing by the host cell, overview; Leishmania major [Kulkarni 2006]
- Fibronectin + H2O -> ?; Leishmania braziliensis, Leishmania panamensis, Leishmania mexicana, Leishmania guyanensis, Leishmania mexicana venezuelensis [Murase 2018]
- kappa-B nuclear factor + H2O -> ?; Leishmania braziliensis, Leishmania panamensis, Leishmania mexicana, Leishmania guyanensis, Leishmania mexicana venezuelensis [Murase 2018]
- protein tyrosine phosphatase PTP1B + H2O -> ? (activation and posttranslationally modification of host enzymes in infected macrophages. The PTP1B cleavage fragments are enzymatically active. The mechanism underlying PTP modulation involves the proteolytic activity of the Leishmania surface protease GP63); Leishmania sp. [Gomez 2009]
- protein tyrosine phosphatase SHP-1 + H2O -> ? (activation and posttranslationally modification of host enzymes in infected macrophages. The SHP-1 cleavage fragments are enzymatically active); Leishmania sp. [Gomez 2009]
- protein tyrosine phosphatase TCPTP + H2O -> ? (activation and posttranslationally modification of host enzymes in infected macrophages. The TCPTP cleavage fragments are enzymatically active); Leishmania sp. [Gomez 2009]
- transcription factor AP-1 + H2O -> ? (inactivation and degradation); Leishmania donovani [Contreras 2010]
- tyrosine phosphatase + H2O -> ?; Leishmania braziliensis, Leishmania panamensis, Leishmania mexicana, Leishmania guyanensis, Leishmania mexicana venezuelensis [Murase 2018]

Substrates and products:
- non-specific endopeptidase; Leishmania amazonensis, Leishmania amazonensis LV78 [Chaudhuri 1989]
- preferentially cleaves at amino side when hydrophobic residues are in P1'-site, basic amino acids in P2' and P3' and commonly Tyr at P1; Leishmania sp. [Bouvier 1990]
- specificity is defined by P'-subsites of the substrates; Leishmania major [Bouvier 1995]
- substrate specificity; Leishmania sp. [Bouvier 1990]
- Ala-Arg-Ser-Val-Val-Arg-Asp-Val-Asn + H2O -> Ala-Arg-Ser-Val + Val-Arg-Asp-Val-Asn (covers the last 4 amino acids of the prosequence and the first 5 amino acids of the native Leishmanolysin, cleavage site: Val-Val); Leishmania sp. [Bouvier 1990]
- Ala-Arg-Ser-Val-Val-Arg-Asp-Val-Asn + H2O -> Ala-Arg-Ser-Val + Val-Arg-Asp-Val-Asn (i.e. synthetic peptide derived from leishmanolysin); Leishmania sp., Leishmania major [Bouvier 1990, Bouvier 1995]
- azocasein + H2O -> ?; Leishmania donovani donovani, Leishmania donovani donovani MHOM/IN/1983/AG83 [Mazumder 2010]
- azocasein + H2O -> low molecular weight acid-soluble azopeptides; Leishmania sp., Leishmania major [Bouvier 1990, Bouvier 1995]
- Bovine serum albumin + H2O -> ?; Leishmania amazonensis [Porter-Kelley 2007]
- Bovine serum albumin + H2O -> ? (radioiodinated); Leishmania amazonensis, Leishmania mexicana pifanoi, Leishmania amazonensis LV78 [Chaudhuri 1989]
- casein + H2O -> ? (fluorescein isothiocyanate-labeled casein); Leishmania donovani donovani, Leishmania donovani donovani MHOM/IN/1983/AG83 [Mazumder 2010]
- Casein micelles + H2O -> ? (milk assay); Leishmania major [Bouvier 1995]
- Dansyl-Ala-Tyr-Leu-Lys-Lys-Trp-Val-NH2 + H2O -> Dansyl-Ala-Tyr + ? (cleavage site: Tyr-Leu); Leishmania major [Bouvier 1995]
- Elastin + H2O -> ? (zymographic assay); Leishmania major [Bouvier 1995]
- Fibrinogen + H2O -> ?; Leishmania amazonensis, Leishmania amazonensis LV78 [Chaudhuri 1989, Bouvier 1995]
- Fibrinogen + H2O -> ? (ovine fibrinogen, zymographic assay); Leishmania major [Bouvier 1995]
- Gelatin + H2O -> ?; Leishmania donovani donovani, Leishmania donovani donovani MHOM/IN/1983/AG83 [Mazumder 2010]
- Glucagon + H2O -> ?; Leishmania major [Bouvier 1995]
- Glucagon + H2O -> ? (major cleavage sites: Tyr10-Ser11, Asp15-Ser16, minor site: Trp25-Leu26); Leishmania sp. [Bouvier 1990]
- Hemoglobin + H2O -> ?; Leishmania amazonensis, Leishmania mexicana pifanoi, Leishmania amazonensis LV78 [Chaudhuri 1989]
- Leu-Ile-Ala-Tyr-Leu-Lys-Lys-Ala-Thr + H2O -> Leu-Ile-Ala-Tyr + ? (from horse cytochrome); Leishmania sp., Leishmania major [Bouvier 1990, Bouvier 1995]
- Leu-Ile-Ala-Tyr-Leu-Lys-Lys-Ala-Thr + H2O -> Leu-Ile-Ala-Tyr + ? (model peptide cytochrome c(94-102)L, cleavage site: Tyr97-Leu98); Leishmania sp. [Bouvier 1990]
- Leu-Ile-Ala-Tyr-Ser-Lys-Lys-Ala-Thr + H2O -> ? (from horse cytochrome); Leishmania sp., Leishmania major [Bouvier 1990, Bouvier 1995]
- Leu-Ile-Ala-Tyr-Ser-Lys-Lys-Ala-Thr + H2O -> ? (model peptide cytochrome c(94-102)S, cleavage site: Tyr97-Ser98); Leishmania sp. [Bouvier 1990]
- MARCKS-related protein MRP + H2O -> ?; Leishmania major, Leishmania major LV39 [Corradin 1999]
- myristoylated alanine-rich C kinase substrate MARCKS + H2O -> ?; Leishmania major, Leishmania major LV39 [Corradin 1999]
- Oxidized insulin B-chain + H2O -> ?; Leishmania major [Bouvier 1995]
- Oxidized insulin B-chain + H2O -> ? (major cleavage site: Gly8-Ser9, minor site: Tyr16-Leu17); Leishmania sp. [Bouvier 1990]
- p130Cas + H2O -> ? (phosphorylated adaptor protein of fibroblasts); Leishmania major [Halle 2009]
- Peptide 170-182 from CW-3 HLA antigen + H2O -> ?; Leishmania major [Bouvier 1995]
- Peptide 170-182 from CW-3 HLA antigen + H2O -> ? (major cleavage site: Lys75-Asn76, minor site: Tyr73-Leu74); Leishmania sp. [Bouvier 1990]
- Peptide 83-94 from beta-chain of HLA DO + H2O -> ?; Leishmania major [Bouvier 1995]
- Peptide 83-94 from beta-chain of HLA DO + H2O -> ? (cleavage site: Arg84-Leu85); Leishmania sp. [Bouvier 1990]
- Peptide 97-105 from Leishmanolysin + H2O -> ?; Leishmania sp., Leishmania major [Bouvier 1990, Bouvier 1995]
- Peptides from horse cytochrome c + H2O -> ? (i.e. peptides 1-25, 39-53 and 81-104); Leishmania sp., Leishmania major [Bouvier 1990, Bouvier 1995]
- Peptides from horse cytochrome c + H2O -> ? (peptide 81-104 cleavage sites: Gly84-Ile85 and Tyr97-Leu98); Leishmania sp. [Bouvier 1990]
- protein tyrosine phosphatase PTP1B + H2O -> ? (activation and posttranslationally modification of host enzymes in infected macrophages); Leishmania sp. [Gomez 2009]
- protein tyrosine phosphatase SHP-1 + H2O -> ? (activation and posttranslationally modification of host enzymes in infected macrophages); Leishmania sp. [Gomez 2009]
- protein tyrosine phosphatase TCPTP + H2O -> ? (activation and posttranslationally modification of host enzymes in infected macrophages); Leishmania sp. [Gomez 2009]
- protein-tyrosine phosphatase-PEST + H2O -> ? (fibroblast protein cleaved upon infection by Leishmania major. cleavage augments its catalytic activity. Cleavage occurs likely near its C-terminal nuclear localization signal. Removal of the nuclear localization signal could allow the phosphatase to access additional substrates and also enhance its catalytic activity); Leishmania major [Halle 2009]

Metals and ions:
- MSP of Trypanosoma rangeli presents the typical characteristics of metalloproteases, such as the presence of the HEXXH motif, which corresponds to a region previously associated with the catalytic site of the enzyme; Trypanosoma rangeli [Ferreira 2010]
- MSPs are metalloproteinases; Leishmania chagasi [Hsiao 2008]
- zinc-metallopeptidase; Herpetomonas pessoai [Pereira 2010]
- Zinc (amino acid sequence between 161-173 and 304-308 shows strong homology to zinc-binding sites with the histidine ligands and the glutamate ligand of other metalloproteinases); Leishmania amazonensis [Chaudhuri 1989]
- Zinc (zinc containing metalloproteinase); Leishmania amazonensis, Leishmania mexicana pifanoi, Leishmania sp., Leishmania major, Leishmania infantum [Chaudhuri 1989, Bouvier 1990, Bouvier 1995]
- Zn2+ (required, induces the enzyme, uptake during growth phase, the zinc content of the medium regulates the enzyme activity and expression, increased zinc content leads to reduced infectivity of promastigotes, therefor the infectivity of the parasites is increased in stationary phase, overview); Leishmania amazonensis [Porter-Kelley 2007]
- Zn2+ (zinc proteinase); Leishmania major, Leishmania donovani donovani [Schlagenhauf 1998, Mazumder 2010]

Activators (+):
- possible autocatalytic mechanism for activation; Leishmania sp. [Bouvier 1990]

Inhibitors (-):
- degradation of MARCKS-related protein MRP is inhibited by protein kinase C-dependent phosphorylation of MRP; Leishmania major [Corradin 1999]
- no inhibition by carboxymethyl derivative of Phe-Leu or hydroxamate derivatives of Leu or Tyr; Leishmania sp. [Bouvier 1990]
- the cathelicidin bovine myeloid antimicrobial peptide 28, BMAP-28, has broad antimicrobial activities and confers protection in animal models of bacterial infection or sepsis. BMAP-28 isomers,i.e. the D-amino acid form D-BMAP-28 and the retro-inverso form RI-BMAP-28, are resistant against GP63 protease activity and act as anti-leishmanial agents against the promastigote and amastigote intracellular Leishmania major lifecycle stages, overview; Leishmania major [Lynn 2011]
- 1,10-phenanthroline; Leishmania major, Leishmania amazonensis, Leishmania chagasi [Corradin 1999, Porter-Kelley 2007, Hsiao 2008]
- 1,10-phenanthroline (inactivation by dialysis against 1,10-phenanthroline, reactivation of apoenzyme by Zn2+, partially by Cu2+, Co2+, Cd2+ or Ni2+, not by Hg2+, Ca2+, Fe2+, Pb2+, Ba2+, Sn2+, Mg2+, Mn2+, Fe3+ or Ag+; strong, 1 mM, Zn2+ reverses, bovine serum albumin as substrate); Leishmania amazonensis [Chaudhuri 1989]
- 2,2'-bipyridyl (strong, Zn2+ reverses, bovine serum albumin as substrate); Leishmania amazonensis [Chaudhuri 1989]
- 2-mercaptoethylamine (Zn2+ reverses, bovine serum albumin as substrate); Leishmania amazonensis [Chaudhuri 1989]
- 8-hydroxyquinoline (Zn2+ reverses, bovine serum albumin as substrate); Leishmania amazonensis [Chaudhuri 1989]
- Benzyloxycarbonyl-Tyr-Leu-NHOH (i.e. hydroxamate-derivatized dipeptide, strong, azocasein as substrate); Leishmania sp. [Bouvier 1990]
- EDTA (strong, Zn2+ reverses, bovine serum albumin as substrate); Leishmania amazonensis [Chaudhuri 1989]
- EGTA (strong, Zn2+ reverses, bovine serum albumin as substrate); Leishmania amazonensis [Chaudhuri 1989]
- thioglycolic acid (Zn2+ reverses, bovine serum albumin as substrate); Leishmania amazonensis [Chaudhuri 1989]

KM:
- 0.0037 mM for casein (fluorogenic substrate, pH 7.2, 37°C, wild-type enzyme); Leishmania donovani donovani [Mazumder 2010]
- 0.005 mM for casein (fluorogenic substrate, pH 7.2, 37°C, mutant F448V); Leishmania donovani donovani [Mazumder 2010]
- 0.0052 mM for casein (fluorogenic substrate, pH 7.2, 37°C, mutant F448Y); Leishmania donovani donovani [Mazumder 2010]
- 0.0053 mM for casein (fluorogenic substrate, pH 7.2, 37°C, truncated mutant DELTA542); Leishmania donovani donovani [Mazumder 2010]
- 0.0054 mM for casein (fluorogenic substrate, pH 7.2, 37°C, mutant S446T); Leishmania donovani donovani [Mazumder 2010]
- 0.0055 mM for casein (fluorogenic substrate, pH 7.2, 37°C, truncated mutant DELTA484); Leishmania donovani donovani [Mazumder 2010]
- 0.0098 mM for casein (fluorogenic substrate, pH 7.2, 37°C, mutant S446A); Leishmania donovani donovani [Mazumder 2010]
- 0.0104 mM for casein (fluorogenic substrate, pH 7.2, 37°C, truncated mutant DELTA389); Leishmania donovani donovani [Mazumder 2010]
- 0.011 mM for casein (fluorogenic substrate, pH 7.2, 37°C, truncated mutant DELTA420); Leishmania donovani donovani [Mazumder 2010]
- 20 mM for Leu-Ile-Ala-Tyr-Leu-Lys-Lys-Ala-Thr; Leishmania sp. [Bouvier 1990]

kcat:
- 11.1 s-1 for casein (fluorogenic substrate, pH 7.2, 37°C, truncated mutant DELTA484); Leishmania donovani donovani [Mazumder 2010]
- 11.8 s-1 for casein (fluorogenic substrate, pH 7.2, 37°C, mutant F448Y); Leishmania donovani donovani [Mazumder 2010]
- 11.8 s-1 for casein (fluorogenic substrate, pH 7.2, 37°C, truncated mutant DELTA542); Leishmania donovani donovani [Mazumder 2010]
- 11.9 s-1 for casein (fluorogenic substrate, pH 7.2, 37°C, mutant S446T); Leishmania donovani donovani [Mazumder 2010]
- 12 s-1 for casein (fluorogenic substrate, pH 7.2, 37°C, wild-type enzyme); Leishmania donovani donovani [Mazumder 2010]
- 12.7 s-1 for casein (fluorogenic substrate, pH 7.2, 37°C, mutant F448V); Leishmania donovani donovani [Mazumder 2010]
- 3.1 s-1 for casein (fluorogenic substrate, pH 7.2, 37°C, mutant S446A); Leishmania donovani donovani [Mazumder 2010]
- 3.5 s-1 for casein (fluorogenic substrate, pH 7.2, 37°C, truncated mutant DELTA389); Leishmania donovani donovani [Mazumder 2010]
- 3.7 s-1 for casein (fluorogenic substrate, pH 7.2, 37°C, truncated mutant DELTA420); Leishmania donovani donovani [Mazumder 2010]

kcat/KM:
- 2000 mM-1 s-1 for casein (fluorogenic substrate, pH 7.2, 37°C, truncated mutant DELTA484); Leishmania donovani donovani [Mazumder 2010]
- 2200 mM-1 s-1 for casein (fluorogenic substrate, pH 7.2, 37°C, mutant F448Y); Leishmania donovani donovani [Mazumder 2010]
- 2200 mM-1 s-1 for casein (fluorogenic substrate, pH 7.2, 37°C, mutant S446T); Leishmania donovani donovani [Mazumder 2010]
- 2200 mM-1 s-1 for casein (fluorogenic substrate, pH 7.2, 37°C, truncated mutant DELTA542); Leishmania donovani donovani [Mazumder 2010]
- 2500 mM-1 s-1 for casein (fluorogenic substrate, pH 7.2, 37°C, mutant F448V); Leishmania donovani donovani [Mazumder 2010]
- 300 mM-1 s-1 for casein (fluorogenic substrate, pH 7.2, 37°C, mutant S446A); Leishmania donovani donovani [Mazumder 2010]
- 300 mM-1 s-1 for casein (fluorogenic substrate, pH 7.2, 37°C, truncated mutant DELTA389); Leishmania donovani donovani [Mazumder 2010]
- 300 mM-1 s-1 for casein (fluorogenic substrate, pH 7.2, 37°C, truncated mutant DELTA420); Leishmania donovani donovani [Mazumder 2010]
- 3200 mM-1 s-1 for casein (fluorogenic substrate, pH 7.2, 37°C, wild-type enzyme); Leishmania donovani donovani [Mazumder 2010]

Function:
- Herpetomonas samuelpessoai cells are able to colonize the gut of Aedes aegypti, but the pretreatment of gut cells with purified leishmanolysin-like protein drastically diminishes the adhesion, overview. The expression of surface leishmanolysin in Herpetomonas samuelpessoai cells is drastically enhanced after passage in Aedes aegypti; Herpetomonas pessoai [Pereira 2010]
- homology modeling and structure-function relationship of GP63, overview; Leishmania donovani donovani [Mazumder 2010]
- the cathelicidin bovine myeloid antimicrobial peptide 28, BMAP-28, has broad antimicrobial activities and confers protection in animal models of bacterial infection or sepsis. BMAP-28 isomers,i.e. the D-amino acid form D-BMAP-28 and the retro-inverso form RI-BMAP-28, are resistant against GP63 protease activity and act as anti-leishmanial agents against the promastigote and amastigote intracellular Leishmania major lifecycle stages, overview; Leishmania major [Lynn 2011]
- evolution (GP63 belongs to the metzincin class, encoded by a series of tandemly linked genes usually in a single chromosome that are highly sequence-conserved among different species of Leishmania); Leishmania donovani donovani [Mazumder 2010]
- malfunction (a leishmanolysin knockout strain of Leishmania major Seidman strain lacks the GP63 surface metalloprotease); Leishmania major [Lynn 2011]
- physiological function (GP63 is a key Leishmania virulence factor. Leishmania GP63 alters the profile of protein tyrosine phosphatases associated with JAK-2 at the host cell plasma membrane); Leishmania sp. [Gomez 2009]
- physiological function (Leishmania-induced inactivation of the macrophage transcription factor AP-1 is mediated by the parasite metalloprotease GP63 at the cell surface, overview. GP63 but not LPG is highly involved in the mechanism responsible for the inactivation of AP-1 transcription factor. GP63 action requires macrophage lipid raft and is not dependent on parasite phagocytosis); Leishmania donovani [Contreras 2010]
- physiological function (metalloprotease GP63 is the major Leishmania surface antigen. It has multiple functions required for the survival of the parasite. Metalloprotease GP63 is encoded by multiple genes and their copy numbers vary considerably between different species. A greater role for the sequence variation found among the chromosome 10 GP63 genes is possibly related to the pathogenesis of Leishmania braziliensis and closely related species within the mammalian host); Leishmania braziliensis [Castro Neto 2019]
- physiological function (the enzyme is involved in the degradation and cleavage of many biological molecules as kappa-B nuclear factor, fibronectin, tyrosine phosphatases. GP63 is capable of inhibiting the activity of the complement system and reduces the host's immune functions, allowing the survival of the parasite and its dissemination); Leishmania mexicana, Leishmania mexicana venezuelensis [Murase 2018]
- physiological function (the enzyme is involved in the degradation and cleavage of many biological molecules as kappa-B nuclear factor, fibronectin, tyrosine phosphatases. GP63 is capable of inhibiting the activity of the complement system and reduces the immune functions of the host, allowing the survival of the parasite and its dissemination); Leishmania braziliensis, Leishmania panamensis, Leishmania guyanensis [Murase 2018]

Localisation:
- GP63 is located in punctuated structures along the cell periphery in infected macrophages, with partial colocalization with the lipid raft marker cholera toxin B; Leishmania sp. [Gomez 2009]
- leishmanolysin-like molecules are distributed in different cellular compartments, immunocytochemic analysis, overview. The expression of leishmanolysin-like molecules is not modulated during either temperature- or dimethylsulfoxide-elicited differentiation; Herpetomonas pessoai [Pereira 2010]
- three pools of MSP, located either internally within the parasite, anchored to the surface membrane, or released into the extracellular environment, promastigotes incubation with Matrigel matrix, a soluble basement membrane extract of Engelbreth-Holm-Swarm tumor cells, stimulates the release of internal MSP but not of surface-located MSP, at 37°C, overview; Leishmania chagasi [Yao 2007]
- cell surface; Leishmania amazonensis, Leishmania chagasi, Leishmania major [Porter-Kelley 2007, Yao 2007, Kulkarni 2006]
- cell surface (GP63 is able to act on its substrate proteins within the nucleus of its host cell); Leishmania donovani [Contreras 2010]
- cell surface (about two-thirds of newly synthesized enzyme becomes surface localized, the rest of enzyme does not reach the cell surface. Surface-localized enzyme is released at different rates from logarithmic and stationary phase virulent promastigotes. Major mechanism regulating enzyme abundance is the rate of loss of surface-localized enzyme from promastigote surface); Leishmania chagasi [Yao 2005]
- cell surface (major surface protein); Leishmania amazonensis, Leishmania mexicana pifanoi [Chaudhuri 1989]
- cell surface (surface molecules are glycosylphosphatidylinositol-anchored); Herpetomonas pessoai [Pereira 2010]
- cell surface (two-third of MSPs in promastigotes is orientated along the cell surface, whereas most MSPs in amastigotes are localized in the flagellar pocket); Leishmania chagasi [Hsiao 2008]
- cytoplasm; Herpetomonas pessoai [Pereira 2010]
- cytosol (most MSPs in promastigotes are membrane-associated, whereas most MSPs in amastigotes are cytosolic); Leishmania chagasi [Hsiao 2008]
- exosome (metacyclic promastigote exosomes contain the highest, and logarithmic exosomes have the lowest abundance of total major surface protease GP63. Among the major surface protease classes, major surface protease C class has the greatest variety of isoforms, but is least abundant in all exosomes. All major surface protease classes are present at higher levels in exosomes released from stationary or metacyclic promastigotes than logarithmic promastigotes); Leishmania major, Leishmania donovani, Leishmania chagasi, Leishmania infantum, Leishmania mexicana, Leishmania amazonensis, Leishmania tropica, Leishmania donovani donovani [Marshall 2018]
- extracellular; Leishmania chagasi [Yao 2007]
- extracellular (promastigote MSP is shed extracellularly, whereas MSPs from axenic amastigotes are not shed); Leishmania chagasi [Hsiao 2008]
- extracellular (the enzyme is secreted. The zinc-metallopeptidase inhibitor 1,10-phenanthroline is able to restrain the secretion of the metallopeptidase in a dose-dependent manner, while the phospholipase C inhibitor 4-chloromercuriphenylsulfonic acid does not alter the secretion pattern); Herpetomonas pessoai [Pereira 2010]
- extracellular (the host cell secretory pathway mediates the export of Leishmania virulence factors out of the parasitophorous vacuole. The enzyme is released from the parasite surface following phagocytosis and is redistributed to the endoplasmic reticulum of macrophages); Leishmania major [Arango Duque 2019]
- flagellar pocket (two-third of MSPs in promastigotes is orientated along the cell surface, whereas most MSPs in amastigotes are localized in the flagellar pocket); Leishmania chagasi [Hsiao 2008]
- intracellular; Leishmania chagasi [Yao 2007]
- intracellular (about two-thirds of newly synthesized enzyme becomes surface localized, the rest of enzyme does not reach the cell surface. Internal enzyme is stable without detectable decrease in abundance up to 6 days after biosynthesis); Leishmania chagasi [Yao 2005]
- membrane; Leishmania amazonensis, Leishmania sp., Herpetomonas pessoai [Chaudhuri 1989, Bouvier 1990, Bouvier 1995, Pereira 2010]
- membrane (glycosylphosphatidylinositol-anchored); Leishmania major [Schlagenhauf 1995, Bouvier 1995]
- membrane (membrane-bound); Leishmania major [Schlagenhauf 1998]
- nucleus (GP63 is able to act on its substrate proteins within the nucleus of its host cell); Leishmania donovani [Contreras 2010]
- plasma membrane; Leishmania chagasi [Yao 2007]
- plasma membrane (most MSPs in promastigotes are membrane-associated, whereas most MSPs in amastigotes are cytosolic); Leishmania chagasi [Hsiao 2008]
- soluble (Leishmania mexicana amastigotes); Leishmania amazonensis [Bouvier 1995]
- vacuole (the host cell secretory pathway mediates the export of Leishmania virulence factors out of the parasitophorous vacuole); Leishmania major [Arango Duque 2019]

References:
[Chaudhuri 1989] Chaudhuri, G.; Chaudhuri, M.; Pan, A.; Chang, K.P. Surface acid proteinase (gp63) of Leishmania mexicana. A metalloenzyme capable of protecting liposome-encapsulated proteins from phagolysosomal degradation by macrophages (1989), J. Biol. Chem., 264, 7483-7489.
[Bouvier 1990] Bouvier, J.; Schneider, P.; Etges, R.; Bordier, C. Peptide substrate specificity of the membrane-bound metalloprotease of Leishmania (1990), Biochemistry, 29, 10113-10119.
[Schlagenhauf 1995] Schlagenhauf, E.; Etges, R.; Metcalf, P. Crystallization and preliminary X-ray diffraction studies of leishmanolysin, the major surface metalloproteinase from Leishmania major (1995), Proteins Struct. Funct. Genet., 22, 58-66.
[Bouvier 1995] Bouvier, J.; Schneider, P.; Etges, R. Leishmanolysin: surface metalloproteinase of Leishmania (1995), Methods Enzymol., 248, 614-633.
[Corradin 1999] Corradin, S.; Ransijn, A.; Corradin, G.; Roggero, M.A.; Schmitz, A.A.; Schneider, P.; Mauel, J.; Vergeres, G. MARCKS-related protein (MRP) is a substrate for the Leishmania major surface protease leishmanolysin (gp63) (1999), J. Biol. Chem., 274, 25411-25418.
[Schlagenhauf 1998] Schlagenhauf, E.; Etges, R.; Metcalf, P. The crystal structure of the Leishmania major surface proteinase leishmanolysin (gp63) (1998), Structure, 6, 1035-1046.
[Sadlova 2006] Sadlova, J.; Volf, P.; Victoir, K.; Dujardin, J.C.; Votypka, J. Virulent and attenuated lines of Leishmania major: DNA karyotypes and differences in metalloproteinase GP63 (2006), Folia Parasitol., 53, 81-90.
[Pandey 2004] Pandey, S.; Chakraborti, P.; Sharma, R.; Bandyopadhyay, S.; Sarkar, D.; Adhya, S. Involvement of Leishmania donovani major surface glycoprotein gp63 in promastigote multiplication (2004), J. Biosci., 29, 15-22.
[Yao 2004] Yao, C.; Luo, J.; Storlie, P.; Donelson, J.E.; Wilson, M.E. Multiple products of the Leishmania chagasi major surface protease (MSP or GP63) gene family (2004), Mol. Biochem. Parasitol., 135, 171-183.
[Yao 2005] Yao, C.; Luo, J.; Hsiao, C.; Donelson, J.E.; Wilson, M.E. Internal and surface subpopulations of the major surface protease (MSP) of Leishmania chagasi (2005), Mol. Biochem. Parasitol., 139, 173-183.
[Bianchini 2006] Bianchini, G.; Bocedi, A.; Ascenzi, P.; Gavuzzo, E.; Mazza, F.; Aschi, M. Molecular dynamics simulation of Leishmania major surface metalloprotease GP63 (leishmanolysin) (2006), Proteins, 64, 385-390.
[Porter-Kelley 2007] Porter-Kelley, J.; Seay, M.; Singh, P.K.; Chaudhuri, G. Bio-available Zn2+ in the growth medium as a cue for Leishmania to express its protective surface protease (2007), Ann. Trop. Med. Parasitol., 101, 89-93.
[Yao 2007] Yao, C.; Donelson, J.E.; Wilson, M.E. Internal and surface-localized major surface proteases of Leishmania spp. and their differential release from promastigotes (2007), Eukaryot. Cell, 6, 1905-1912.
[Hsiao 2008] Hsiao, C.C.; Yao, C.; Storlie, P.; Donelson, J.E.; Wilson, M.E. The major surface protease (MSP or GP63) in the intracellular amastigote stage of Leishmania chagasi (2008), Mol. Biochem. Parasitol., 157, 148-159.
[Kulkarni 2006] Kulkarni, M.M.; McMaster, W.R.; Kamysz, E.; Kamysz, W.; Engman, D.M.; McGwire, B.S. The major surface-metalloprotease of the parasitic protozoan, Leishmania, protects against antimicrobial peptide-induced apoptotic killing (2006), Mol. Microbiol., 62, 1484-1497.
[Razzazan 2008] Razzazan, A.; Saberi, M.R.; Jaafari, M.R. Insights from the analysis of a predicted model of gp63 in Leishmania donovani (2008), Bioinformation, 3, 114-118.
[Lieke 2008] Lieke, T.; Nylen, S.; Eidsmo, L.; McMaster, W.R.; Mohammadi, A.M.; Khamesipour, A.; Berg, L.; Akuffo, H. Leishmania surface protein gp63 binds directly to human natural killer cells and inhibits proliferation (2008), Clin. Exp. Immunol., 153, 221-230.
[Badiee 2009] Badiee, A.; Jaafari, M.R.; Khamesipour, A.; Samiei, A.; Soroush, D.; Kheiri, M.T.; Barkhordari, F.; McMaster, W.R.; Mahboudi, F. The role of liposome charge on immune response generated in BALB/c mice immunized with recombinant major surface glycoprotein of Leishmania (rgp63) (2009), Exp. Parasitol., 121, 362-369.
[Bhowmick 2008] Bhowmick, S.; Ravindran, R.; Ali, N. gp63 in stable cationic liposomes confers sustained vaccine immunity to susceptible BALB/c mice infected with Leishmania donovani (2008), Infect. Immun., 76, 1003-1015.
[Halle 2009] Halle, M.; Gomez, M.A.; Stuible, M.; Shimizu, H.; McMaster, W.R.; Olivier, M.; Tremblay, M.L. The Leishmania surface protease GP63 cleaves multiple intracellular proteins and actively participates in p38 mitogen-activated protein kinase inactivation (2009), J. Biol. Chem., 284, 6893-6908.
[Pereira 2010] Pereira, F.M.; Dias, F.A.; Elias, C.G.; dAvila-Levy, C.M.; Silva, C.S.; Santos-Mallet, J.R.; Branquinha, M.H.; Santos, A.L. Leishmanolysin-like molecules in Herpetomonas samuelpessoai mediate hydrolysis of protein substrates and interaction with insect (2010), Protist, 161, 589-602.
[Gomez 2009] Gomez, M.A.; Contreras, I.; Halle, M.; Tremblay, M.L.; McMaster, R.W.; Olivier, M. Leishmania GP63 alters host signaling through cleavage-activated protein tyrosine phosphatases (2009), Sci. Signal., 2, ra58.
[Ferreira 2010] Ferreira, K.A.; Ruiz, J.C.; Dias, F.C.; Lages-Silva, E.; Tosi, L.R.; Ramirez, L.E.; Pedrosa, A.L. Genome survey sequence analysis and identification of homologs of major surface protease (gp63) genes in Trypanosoma rangeli (2010), Vector Borne Zoonotic Dis., 10, 847-853.
[Mazumder 2010] Mazumder, S.; Ganguly, A.; Ali, N. The effect of C-terminal domain deletion on the catalytic activity of Leishmania donovani surface proteinase GP63: Role of Ser446 in proteolysis (2010), Biochimie, 92, 1876-1885.
[Lynn 2011] Lynn, M.A.; Kindrachuk, J.; Marr, A.K.; Jenssen, H.; Pante, N.; Elliott, M.R.; Napper, S.; Hancock, R.E.; McMaster, W.R. Effect of BMAP-28 antimicrobial peptides on Leishmania major promastigote and amastigote growth: role of leishmanolysin in parasite survival (2011), PLoS Negl. Trop. Dis., 5, e1141.
[Mazumder 2011] Mazumder, S.; Maji, M.; Das, A.; Ali, N. Potency, efficacy and durability of DNA/DNA, DNA/protein and protein/protein based vaccination using gp63 against Leishmania donovani in BALB/c mice (2011), PLoS ONE, 6, e14644.
[Contreras 2010] Contreras, I.; Gomez, M.; Nguyen, O.; Shio, M.; McMaster, R.; Olivier, M. Leishmania-induced inactivation of the macrophage transcription factor AP-1 is mediated by the parasite metalloprotease GP63 (2010), PLoS Pathog., 6, e1001148.
[Castro Neto 2019] Castro Neto, A.L.; Brito, A.N.A.L.M.; Rezende, A.M.; Magalhaes, F.B.; de Melo Neto, O.P. In silico characterization of multiple genes encoding the GP63 virulence protein from Leishmania braziliensis identification of sources of variation and putative roles in immune evasion (2019), BMC Genomics, 20, 118 .
[Marshall 2018] Marshall, S.; Kelly, P.H.; Singh, B.K.; Pope, R.M.; Kim, P.; Zhanbolat, B.; Wilson, M.E.; Yao, C. Extracellular release of virulence factor major surface protease via exosomes in Leishmania infantum promastigotes (2018), Parasit. Vectors, 11, 355 .
[Murase 2018] Murase, L.S.; de Souza, J.V.P.; de Lima Neto, Q.A.; de Mello, T.F.P.; Cardoso, B.M.; Lera-Nonose, D.S.S.L.; Teixeira, J.J.V.; Lonardoni, M.V.C.; Demarchi, I.G. The role of metalloproteases in Leishmania species infection in the New World a systematic review (2018), Parasitology, 145, 1499-1509 .
[Arango Duque 2019] Arango Duque, G.; Jardim, A.; Gagnon, E.; Fukuda, M.; Descoteaux, A. The host cell secretory pathway mediates the export of Leishmania virulence factors out of the parasitophorous vacuole (2019), PLoS Pathog., 15, e1007982 .